CHORDC1 (cysteine and histidine-rich domain (CHORD) containing 1)
Signalling relations curated in SPIKE. Organism: Homo sapiens.

Interacts with: CHORDC1 [PMID 20360068]; CHORDC1 [PMID 20360068]; NUDT21 (IP) [PMID 16713569]